IRAKs (interleukin-1 receptor-associated kinases)
Signalling relations curated in SPIKE. Organism: Homo sapiens.

Family with members: IRAK2, IRAK1, IRAK3, IRAK4
Upstream: IL1R1 activates (+) IRAKs by physical interaction [Wu 2003, PMID 14579250]
Upstream: MYD88 activates (+) IRAKs by physical interaction, acting on IRAK1 [Li 2010, PMID 19775907]
Downstream: IRAKs activates (+) TRAF6 by phosphorylation [Wu 2003, PMID 14579250]